EC 2.7.1.14: sedoheptulokinase (BRENDA)
Reaction: ATP + sedoheptulose = ADP + sedoheptulose 7-phosphate
Class: Transferases > Transferring phosphorus-containing groups > Phosphotransferases with an alcohol group as acceptor
Synonyms: carbohydrate kinase-like protein, CARKL, CARKL-encoded protein, heptulokinase, kinase, sedoheptulo- (phosphorylating), SHK, SHPK
KEGG pathways: Carbon fixation in photosynthetic organisms

Protein:
- Bacillus sp. (in: Bacteria), Bacillus sp. (in: Bacteria) W-2, Homo sapiens, Mus musculus [Ebata 1955, Wamelink 2008, Haschemi 2012, Wamelink 2011]
- A0A6M3U8C5; Apostichopus japonicus [Sun 2020]
- Shpk (Q9D5J6); Mus musculus [Kardon 2008]
- SHPK (Q9UHJ6); Homo sapiens [Wamelink 2015]

Natural substrates and products:
- ATP + sedoheptulose -> ADP + sedoheptulose 7-phosphate; Apostichopus japonicus [Sun 2020]
- ATP + sedoheptulose -> ADP + sedoheptulose monophosphate; Bacillus sp. (in: Bacteria), Bacillus sp. (in: Bacteria) W-2 [Ebata 1955]

Substrates and products:
- no activity with 2,7-sedoheptulosan, fructose, glucose, galactose (tested at up to 50 mM), erythritol and D-erythrose (tested at up to 10 mM); Mus musculus [Kardon 2008]
- ATP + altrose -> ? (weak activity); Mus musculus [Kardon 2008]
- ATP + mannoheptulose -> ?; Mus musculus [Kardon 2008]
- ATP + sedoheptulose -> ADP + sedoheptulose 7-phosphate; Mus musculus, Homo sapiens [Kardon 2008, Wamelink 2008, Haschemi 2012]

Metals and ions:
- Mg2+ (required, optimum concentration: 0.01 M); Bacillus sp. (in: Bacteria) [Ebata 1955]
- Mn2+ (can partially replace Mg2+ in activation); Bacillus sp. (in: Bacteria) [Ebata 1955]

Inhibitors (-):
- Alloxane (inhibits above 1 mM, activity restored if cysteine is added at the same concentration); Bacillus sp. (in: Bacteria) [Ebata 1955]
- CuSO4 (95% inhibition at 10 mM); Bacillus sp. (in: Bacteria) [Ebata 1955]
- iodoacetate (60% inhibition at 10 mM); Bacillus sp. (in: Bacteria) [Ebata 1955]
- NaF (28% inhibition at 1 mM); Bacillus sp. (in: Bacteria) [Ebata 1955]
- NaN3 (80% inhibition at 10 mM); Bacillus sp. (in: Bacteria) [Ebata 1955]

KM:
- 0.19 mM for sedoheptulose; Mus musculus [Kardon 2008]

kcat:
- 115 s-1 for sedoheptulose; Mus musculus [Kardon 2008]

Specific activity:
- 128 µmol/min/mg; Mus musculus [Kardon 2008]

Function:
- malfunction (cystinosis is caused by mutations in CTNS. The most prevalent CTNS mutation is a homozygous 57-kb deletion. This 57-kb deletion encompasses not only the CTNS gene but also the adjacent gene, CARKL. Patients with this deletion have elevated urinary concentrations of sedoheptulose); Homo sapiens [Wamelink 2011]
- physiological function (the enzyme can influence the production of reactive oxygen species, cell proliferation, cell phagocytosis, and polarization of macrophages in Apostichopus japonicus by regulating the flux of the pentose phosphate pathway, thereby affecting the immune response of Apostichopus japonicus); Apostichopus japonicus [Sun 2020]
- physiological function (using a screening strategy novel regulators of macrophage activation are identified. CARKL-dependent metabolic reprogramming is required for proper M1- and M2- like macrophage polarization and uncovers a ratelimiting requirement for appropriate glucose flux in macrophage polarization); Mus musculus [Haschemi 2012]

Expression:
- down-regulated (rapidly downregulated in vitro and in vivo upon lipopolysaccharide); Mus musculus [Haschemi 2012]

Source tissue:
- fibroblast; Homo sapiens [Wamelink 2015]
- liver; Mus musculus [Kardon 2008]

Variants:
- E71X (mutation identified in a patient with an isolated sedoheptulokinase deficiency, predicted to result in truncated nonfunctional proteins); Homo sapiens [Wamelink 2015]
- Q126K (mutant shows substantially reduced sedoheptulose kinase activity); Mus musculus [Haschemi 2012]
- R119X (mutation identified in a patient with an isolated sedoheptulokinase deficiency, predicted to result in truncated nonfunctional proteins); Homo sapiens [Wamelink 2015]
- T14M/T15K (mutant shows substantially reduced sedoheptulose kinase activity); Mus musculus [Haschemi 2012]
- W125D (mutant shows substantially reduced sedoheptulose kinase activity); Mus musculus [Haschemi 2012]

pH optimum:
- 6.4 (and a smaller maximum at pH 9.0); Bacillus sp. (in: Bacteria) [Ebata 1955]
- 7.6 (assay at); Mus musculus [Haschemi 2012]
- 9 (and a larger maximum at pH 6.4); Bacillus sp. (in: Bacteria) [Ebata 1955]

Temperature optimum:
- 30 °C (assay at); Mus musculus [Haschemi 2012]
- 35 °C (assay at); Bacillus sp. (in: Bacteria) [Ebata 1955]

Cloning:
- expression in Escherichia coli as a N-terminal fusion protein with a polyHis tag; Mus musculus [Kardon 2008]
- recombinantly expressed in Escherichia coli; Mus musculus [Haschemi 2012]

Application:
- medicine (patient with an isolated sedoheptulokinase deficiency presents with neonatal cholestasis, hypoglycemia, and anemia, while a second patient presents with congenital arthrogryposis multiplex, multiple contractures, and dysmorphisms. Both patients have elevated excretion of erythritol and sedoheptulose, and each has a homozygous nonsense mutation in sedoheptulokinase. In fibroblasts from patient 1, strongly reduced formation of sedoheptulose 7-phosphate is detected, but no mature enzyme. It is questionable whether enzyme deficiency is a causal factor for the clinical phenotypes of the patients); Homo sapiens [Wamelink 2015]
- medicine (sedoheptulokinase deficiency due to a 57-kb deletion in cystinosis patients causes urinary accumulation of sedoheptulose); Homo sapiens [Wamelink 2008]

Names used:
- carbohydrate kinase-like protein; Mus musculus [Haschemi 2012]
- CARKL; Mus musculus, Homo sapiens, Apostichopus japonicus [Haschemi 2012, Wamelink 2011, Sun 2020]
- CARKL-encoded protein; Homo sapiens [Wamelink 2008]
- SHK; Homo sapiens [Wamelink 2008]
- SHPK; Homo sapiens [Wamelink 2011, Wamelink 2015]

References:
[Ebata 1955] Ebata, M.; Sato, R.; Bak, T. The enzymatic phosphorylation of sedoheptulose (1955), J. Biochem., 42, 715-725.
[Kardon 2008] Kardon, T.; Stroobant, V.; Veiga-da-Cunha, M.; Schaftingen, E.V. Characterization of mammalian sedoheptulokinase and mechanism of formation of erythritol in sedoheptulokinase deficiency (2008), FEBS Lett., 582, 3330-3334.
[Wamelink 2008] Wamelink, M.M.; Struys, E.A.; Jansen, E.E.; Levtchenko, E.N.; Zijlstra, F.S.; Engelke, U.; Blom, H.J.; Jakobs, C.; Wevers, R.A. Sedoheptulokinase deficiency due to a 57-kb deletion in cystinosis patients causes urinary accumulation of sedoheptulose: elucidation of the CARKL gene (2008), Hum. Mutat., 29, 532-536.
[Haschemi 2012] Haschemi, A.; Kosma, P.; Gille, L.; Evans, C.R.; Burant, C.F.; Starkl, P.; Knapp, B.; Haas, R.; Schmid, J.A.; Jandl, C.; Amir, S.; Lubec, G.; Park, J.; Esterbauer, H.; Bilban, M.; Brizuela, L.; Pospisilik, J.A.; Otterbein, L.E.; Wagner, O. The sedoheptulose kinase CARKL directs macrophage polarization through control of glucose metabolism (2012), Cell Metab., 15, 813-826.
[Wamelink 2011] Wamelink, M.M.; Struys, E.A.; Jansen, E.E.; Blom, H.J.; Vilboux, T.; Gahl, W.A.; Koemhoff, M.; Jakobs, C.; Levtchenko, E.N. Elevated concentrations of sedoheptulose in bloodspots of patients with cystinosis caused by the 57-kb deletion: implications for diagnostics and neonatal screening (2011), Mol. Genet. Metab., 102, 339-342.
[Wamelink 2015] Wamelink, M.M.; Ramos, R.J.; van den Elzen, A.P.; Ruijter, G.J.; Bonte, R.; Diogo, L.; Garcia, P.; Neves, N.; Nota, B.; Haschemi, A.; Tavares de Almeida, I.; Salomons, G.S. First two unrelated cases of isolated sedoheptulokinase deficiency: A benign disorder? (2015), J. Inherit. Metab. Dis., 38, 889-894.
[Sun 2020] Sun, L.; Zhou, F.; Shao, Y.; Lv, Z.; Li, C. Sedoheptulose kinase bridges the pentose phosphate pathway and immune responses in pathogen-challenged sea cucumber Apostichopus japonicus (2020), Dev. Comp. Immunol., 109, 103694 .